Foxo4-Srf-Myocd complex
Organism: Mus musculus
Source: CORUM 5.0

Subunits:
- Foxo4
- Myocd
- Srf